MNXR164927: arachidonate 5-lipoxygenase

Reaction: (5S,6E,8Z,11Z,13E,15R)-5-hydroperoxy-15-hydroxyicosa-6,8,11,13-tetraenoate (MNXM819444) = (7E,9E,11Z,13E,15R)-(5S,6S)-5,6-epoxyicosa-15-hydroxy-7,9,11,13-tetraenoate (MNXM819445) + H2O (WATER)
Mass and charge balanced.
Compounds:
- (5S,6E,8Z,11Z,13E,15R)-5-hydroperoxy-15-hydroxyicosa-6,8,11,13-tetraenoate (MNXM819444; metacycM:CPD-22261), C20H31O5, charge -1, SMILES CCCCC[C@@H](O)/C=C/C=C\C/C=C\C=C\[C@H](CCCC(=O)[O-])OO
- (7E,9E,11Z,13E,15R)-(5S,6S)-5,6-epoxyicosa-15-hydroxy-7,9,11,13-tetraenoate (MNXM819445; metacycM:CPD-22262), C20H29O4, charge -1, SMILES CCCCC[C@@H](O)/C=C/C=C\C=C\C=C\[C@@H]1O[C@@H]1CCCC(=O)[O-]
- H2O (WATER; mnx:WATER), H2O, charge 0, SMILES [H]O[H]
EC numbers: 1.13.11.34 (arachidonate 5-lipoxygenase)

The same reaction in each source database:
- MetaCyc RXN-20581: (5S,6E,8Z,11Z,13E,15R)-5-hydroperoxy-15-hydroxyicosa-6,8,11,13-tetraenoate => (7E,9E,11Z,13E,15R)-(5S,6S)-5,6-epoxyicosa-15-hydroxy-7,9,11,13-tetraenoate + H2O
